Regulon: TreR regulon
Organism: Lactobacillus salivarius subsp. salivarius UCC118
Source: RegPrecise 3
Regulator type: Transcription factor
Regulation mode: repressor
Size: 3 genes in 2 operons
Method: comparative genomics reconstruction; positions are relative to the first gene's start codon
Biological process: Trehalose utilization
Effector: Trehalose-6-phosphate
Regulator family: GntR/Others
Regulator locus tag: LSL_1513
Regulog: TreR - Lactobacillaceae

Regulated operons:
Operon treR-treA
  Site: TCACTTGTATATACAAGTTG at -162 (score 6.3)
  treR (LSL_1513): Trehalose utilization transcriptional repressor TreR, GntR family
  treA (LSL_1514): Trehalose-6-phosphate hydrolase (EC 3.2.1.93)
Operon treP
  Sites: ATAGATGTATATACAATATA at -158 (score 4.8); CAACTTGTATATACAAGTGA at -68 (score 6.3)
  treP (LSL_1512): Trehalose-specific PTS system, EIIABC component (EC 2.7.1.69)
